1,4-dihydroxy-2-naphthoate biosynthesis in Desulfitobacterium hafniense (strain Y51)

Class: Quinol/quinone metabolism

Sub-pathway: 1,4-dihydroxy-2-naphthoate from chorismate
Step 2 of 7: 2-succinyl-5-enolpyruvyl-6-hydroxy-3-cyclohexene-1-carboxylate synthase, gene menD (DSY0518), UniProt Q250I5, EC 2.2.1.9
  isochorismate + 2-oxoglutarate + H(+) = 5-enolpyruvoyl-6-hydroxy-2-succinyl-cyclohex-3-ene-1-carboxylate + CO2 [RHEA:25593]
  Cofactors: Mg(2+), Mn(2+), thiamine diphosphate
  Evidence for the pathway: by sequence model
